Candidate Homo sapiens genes, from OCR of the figure and alias matching: TGFA, EGF, EGFR, GRB2, PTEN, HDAC1, HDAC6, MTOR, RHOB, MYC
Candidate Mus musculus genes, from OCR of the figure and alias matching: Tgfa, Egf, Egfr, Grb2, Pten, ras, Hdac1, Hdac6, Mtor, Rhob, Myc

Caption: Interactions between RHOB and EGFR, Ras, PI3K/Akt/mTOR, MYC, and HDAC. RHOB’s function is differentially regulated by factors including EGFR, K-Ras, and PI3K/AKT. EGFR is a receptor tyrosine kinase that autophosphorylates upon binding ligands, such as EGF and TGF-α. The activated EGFR can then facilitate activation of Ras-GDP into Ras-GTP via GEFs. Ras-GTP can lead to increased activity of the PI3K/AKT pathway. AKT then co-localizes near the nuclear membrane along with RHOB, where AKT becomes phosphorylated and downregulates RHOB. Finally, RHOB can then inhibit or (in angiogenic states) enhance AKT activity, inhibit the EGFR receptor, antagonize Ras/PI3K/mTOR signaling, facilitating MYC turnover, and inhibit overall cell growth, proliferation, and survival. Aside from the PI3K pathway, Ras-GTP can also affect regulation of RHOB by means of cross-talk between Raf and AKT. Ras-GTP can activate Raf, which may either upregulate or downregulate function of AKT, which is known to inhibit RHOB. Conversely, AKT may also inhibit the function of Raf. Furthermore, transcription of RHOB is tightly controlled by histone acetyltransferases (HATs) and HDAC1/6. Acetylation of chromatin by HATs causes relaxation of the chromatin structure, allowing for transcriptional activation of RHOB. On the other hand, deacetylation of chromatin by HDAC1/6 creates a condensed structure that represses transcription of RHOB.
Paper: Regulation of RhoB Gene Expression during Tumorigenesis and Aging Process and Its Potential Applications in These Processes. Eutiquio Gutierrez, et al. Cancers (Basel). 2019 Jun;11(6):818. PMC6627600, F1
Pathway figure: Interactions between RHOB and EGFR, Ras, PI3K/Akt/mTOR, MYC, and HDAC
